A KEGG ortholog group

[Functional classification]
* KEGG Orthology (KO) > Brite Hierarchies > Protein families: genetic information processing > Proteasome
* Proteasome > Prokaryotic proteasome > Bacterial regulatory particles

Name of this ortholog: proteasome accessory factor BC
KEGG ortholog K24033
Symbol: pafBC

[Cross-references]
* COG: COG2378
